NrdR regulon
Parachlamydia sp. UWE25, RegPrecise 3

Biological process: Deoxyribonucleotide biosynthesis
Effector: Deoxyribonucleotides
Regulator family: NrdR
Regulator locus tag: pc1799
Regulog: NrdR - Chlamydiales
Regulator type: Transcription factor
Regulation mode: repressor
Size: 1 genes in 1 operons
Method: comparative genomics reconstruction; positions are relative to the first gene's start codon

Regulated operons:
- nrdD. Sites: TTAAAATAAATTCTGT at -137 (score 3.6); CTACAAGATCTTGTAT at -44 (score 4.8). Genes: nrdD (pc0111): Ribonucleotide reductase of class II (coenzyme B12-dependent) (EC 1.17.4.1).
